Histone acetylation, increase leads to Altered, Gene Expression
Key event relationship 1806, AOP-Wiki
Upstream event: Histone acetylation, increase
Downstream event: Altered, Gene Expression

Part of:
- Histone deacetylase inhibition leads to neural tube defects (AOP 275)

Description:
The structure of chromatin is a major component of gene regulation in eukaryotes by providing or preventing accessibility for the transcriptional machinery to the relevant regulatory DNA sequences. Histone acetylation is one of the major posttranslational modifications that are involved in the regulation of gene expression. Generally spoken, acetylation is correlated with actively transcribed genes, whereas hypoacetylation is involved in gene silencing.

Biological plausibility:
In all eukaryotes, the DNA containing the genetic information of an organism is organized in chromatin. The basic unit of chromatin is the nucleosome around which the naked DNA is wrapped. A nucleosome consists of two copies of each of the core histones H2A, H2B, H3 and H4 (Luger et al., 1997). In general, chromatin is a permissive structure for all DNA-dependent processes such as DNA replication, recombination, repair, and transcription and therefore also for gene expression. However, chromatin structure is very dynamically regulated and can be made accessible for the transcriptional machinery and is, therefore, an important mechanism of gene regulation. One mechanism of chromatin structural regulation is the post-translational modifications of the histone proteins including the acetylation of lysine residues (reviewed in (Bannister and Kouzarides, 2011; Bannister et al., 2002; Kouzarides, 2007; Tessarz and Kouzarides, 2014)). These modifications serve as a docking station for further proteins and protein complexes that finally open or close the chromatin structure and allow or inhibit access of the transcriptional machinery (Musselman et al., 2012) or directly influence DNA histone interaction (reviewed in (Tessarz and Kouzarides, 2014). Histones get acetylated by histone acetyltransferases (HAT) and deacetylated by histone deacetylases (HDAC) (reviewed in (Gallinari et al., 2007; Bannister and Kouzarides, 2011; Kouzarides, 2007)). In general, it can be assumed, hyperacetylated histones are associated with actively transcribed genes, whereas hypoacetylation of histones is involved in gene silencing.

Empirical evidence:
The first direct evidence that histone acetylation has an impact on gene expression came from mutation studies in yeast. Using ChIP on chip analysis showed that mutation or deletions of HDAC enzymes lead to changed gene expression levels on a subset of genes (Xu et al., 2005; Bernstein et al., 2000; Robyr et al., 2002).
In the Drosophila cell line S2, it was shown that deregulation of transcription occurs only by know-down (RNAi) HDAC enzymes, that at least class 1 and 3 HDAC enzymes have an influence on gene expression (measured via gene chips). However, this study did not show a direct link between histone acetylation and gene expression (Foglietti et al., 2006).
In mice knockout of HDACs are mostly embryonically lethal. However, the use of embryonic stem cells and the expression and acetylation profiles shows that also in mice an imbalance of histone acetylation may lead to changes in gene expression (Zupkovitz et al., 2006).
Major gene expression changes were observed during the differentiation of hESC towards neuroectodermal progenitor cells. In these studies also the acetylation status of the deregulated genes was investigated by chromatin immunoprecipitation (Balmer et al., 2014; Balmer et al., 2012)

Uncertainties and inconsistencies:
All above-mentioned analysis are indirect or in purified systems.
Therefore a direct cause-consequence relation is difficult to obtain.

References:
Balmer, N. V., Weng, M. K., Zimmer, B. et al. (2012). Epigenetic changes and disturbed neural development in a human embryonic stem cell-based model relating to the fetal valproate syndrome. Hum Mol Genet 21, 4104-4114. doi:10.1093/hmg/dds239
Balmer, N. V., Klima, S., Rempel, E. et al. (2014). From transient transcriptome responses to disturbed neurodevelopment: Role of histone acetylation and methylation as epigenetic switch between reversible and irreversible drug effects. Arch Toxicol 88, 1451-1468. doi:10.1007/s00204-014-1279-6
Bannister, A. J., Schneider, R. and Kouzarides, T. (2002). Histone methylation: Dynamic or static? Cell 109, 801-806. doi:S0092867402007985 [pii]
Bannister, A. J. and Kouzarides, T. (2011). Regulation of chromatin by histone modifications. Cell Res 21, 381-395. doi:10.1038/cr.2011.22
Bernstein, B. E., Tong, J. K. and Schreiber, S. L. (2000). Genomewide studies of histone deacetylase function in yeast. Proc Natl Acad Sci U S A 97, 13708-13713. doi:10.1073/pnas.250477697
Foglietti, C., Filocamo, G., Cundari, E. et al. (2006). Dissecting the biological functions of drosophila histone deacetylases by rna interference and transcriptional profiling. J Biol Chem 281, 17968-17976. doi:10.1074/jbc.M511945200
Gallinari, P., Di Marco, S., Jones, P. et al. (2007). Hdacs, histone deacetylation and gene transcription: From molecular biology to cancer therapeutics. Cell Res 17, 195-211. doi:7310149 [pii]
10.1038/sj.cr.7310149
Kouzarides, T. (2007). Chromatin modifications and their function. Cell 128, 693-705.
Musselman, C. A., Lalonde, M. E., Cote, J. et al. (2012). Perceiving the epigenetic landscape through histone readers. Nat Struct Mol Biol 19, 1218-1227. doi:10.1038/nsmb.2436
Robyr, D., Suka, Y., Xenarios, I. et al. (2002). Microarray deacetylation maps determine genome-wide functions for yeast histone deacetylases. Cell 109, 437-446.
Tessarz, P. and Kouzarides, T. (2014). Histone core modifications regulating nucleosome structure and dynamics. Nat Rev Mol Cell Biol 15, 703-708. doi:10.1038/nrm3890
Xu, F., Zhang, K. and Grunstein, M. (2005). Acetylation in histone h3 globular domain regulates gene expression in yeast. Cell 121, 375-385. doi:10.1016/j.cell.2005.03.011
Zupkovitz, G., Tischler, J., Posch, M. et al. (2006). Negative and positive regulation of gene expression by mouse histone deacetylase 1. Mol Cell Biol 26, 7913-7928. doi:10.1128/MCB.01220-06